Olfr824 (MGI:MGI:3030658)
Organism: Mus musculus
Type: Gene Ontology causal activity model

Annotated activities:
- Or9r7 acts causally upstream of or within sensory perception of smell [sequence alignment: PMID 14611657]
- Or9r7 acts causally upstream of or within G protein-coupled receptor signaling pathway [sequence alignment: PMID 14611657]
- Or9r7 has olfactory receptor activity [sequence alignment: PMID 14611657]
Other statements:
- Or9r7 (located in membrane) [sequence alignment: PMID 14611657]